Amigo1 (MGI:MGI:2653612)
Organism: Mus musculus
Type: Gene Ontology causal activity model

Annotated activities:
- Amigo1 acts causally upstream of or within axonogenesis [sequence orthology: PMID 12629050]
- Amigo1 acts causally upstream of or within cell adhesion [sequence orthology: PMID 12629050]
Other statements:
- Amigo1 (located in membrane) [sequence orthology: PMID 12629050]